Mono- and di-acetylated monoglycerides
KEGG drug D05071
Also called: Myvacet (TN)

## Efficacy
- Pharmaceutic aid (plasticizer)

## Cross-references
- PubChem: 47206798
